Organism: Homo sapiens
Source: HGNC, mainclass

Members (3):
1. DHX58, IFIH1, RIGI

Category: RIG-I RNA sensor family